Pathway: L-arabinose degradation via L-ribulose
Organism: Bacillus subtilis (strain 168)

Class: Carbohydrate degradation

Sub-pathway: D-xylulose 5-phosphate from L-arabinose (bacterial route)
Step 1 of 3: L-arabinose isomerase, gene araA (BSU28800), UniProt P94523, EC 5.3.1.4
  beta-L-arabinopyranose = L-ribulose [RHEA:14821]
  Cofactors: Mn(2+)
  Evidence for the pathway: by sequence model
Step 2 of 3: Ribulokinase, gene araB (BSU28790), UniProt P94524, EC 2.7.1.16
  D-ribulose + ATP = D-ribulose 5-phosphate + ADP + H(+) [RHEA:17601]
  L-ribulose + ATP = L-ribulose 5-phosphate + ADP + H(+) [RHEA:22072]
Step 3 of 3: L-ribulose-5-phosphate 4-epimerase, gene araD (BSU28780), UniProt P94525, EC 5.1.3.4
  L-ribulose 5-phosphate = D-xylulose 5-phosphate [RHEA:22368]
  Cofactors: Zn(2+)
  Function: Involved in the degradation of L-arabinose. Catalyzes the interconversion of L-ribulose 5-phosphate (LRu5P) and D-xylulose 5-phosphate (D-Xu5P) via a retroaldol/aldol mechanism (carbon-carbon bond cleavage analogous to a class II aldolase reaction).
  Evidence for the pathway: by similarity
